Organism: Staphylococcus aureus (strain MRSA252)

Sub-pathway: L-threonine from L-aspartate
Step 4 of 5: Homoserine kinase, gene thrB (SAR1340), UniProt Q6GH76, EC 2.7.1.39
  L-homoserine + ATP = O-phospho-L-homoserine + ADP + H(+) [RHEA:13985]
  Location: Cytoplasm
  Evidence for the pathway: by sequence model

Pathway: L-threonine biosynthesis (amino-acid biosynthesis) in Staphylococcus aureus (strain MRSA252).
